Reactions and enzymes of one metabolic pathway
- methylthioadenosine nucleosidase (EC 3.2.2.16) [Arabidopsis thaliana MTN1]; adenosylhomocysteine nucleosidase (EC 3.2.2.9) [Escherichia coli K-12 mtnN; Arabidopsis thaliana MTN2; Bacillus subtilis subsp. subtilis str. 168 mtnN]: S-methyl-5'-thioadenosine + H2O = S-methyl-5-thio-D-ribose + adenine
   note: natural substrates
   ids: KEGG R01401; MetaCyc METHYLTHIOADENOSINE-NUCLEOSIDASE-RXN; SABIO-RK 1593; BRENDA BR19228,BR53084
- S-methyl-5-thioribose kinase (EC 2.7.1.100) [Arabidopsis thaliana MTK; Bacillus subtilis subsp. subtilis str. 168 mtnK]: ATP + S-methyl-5-thio-D-ribose = ADP + S-methyl-5-thio-alpha-D-ribose 1-phosphate
   note: natural substrates
   ids: KEGG R04143; MetaCyc 5-METHYLTHIORIBOSE-KINASE-RXN; SABIO-RK 3864; BRENDA BR47714,BS356940
Gene names in square brackets are Swiss-Prot proteins with that EC number.

Pathway: S-methyl-5'-thioadenosine degradation I (MetaCyc pathway; reactions matched in BKMS-react)